8-amino-7-oxononanoate biosynthesis III

Source: MetaCyc pathway diagram

Identifier: PWY-6578

Processes:
1. ATP + pimelate + coenzyme A => pimeloyl-CoA + AMP + diphosphate
   catalysed by: PauA; BioW (needs or is activated by Mg2+); BioW
2. ala + H+ + pimeloyl-CoA => 8-amino-7-oxononanoate + coenzyme A + CO2
   catalysed by: BioF; BioF (needs or is activated by PLP) (inhibited by D-ala); BioF (needs or is activated by PLP) (inhibited by cys, trifluoroalanine)
